Pathway figure: Prostaglandin E2 (PGE2) biosynthesis
Paper: Prostaglandin E2 and Cancer: Insight into Tumor Progression and Immunity. Federica Finetti, et al. Biology (Basel). 2020 Dec;9(12):434. PMC7760298, F1

Caption: Prostaglandin E2 (PGE2) biosynthesis. Arachidonic acid (AA) is a polyunsaturated fatty acid that constitutes the phospholipid domain of most cell membranes and is released from the cellular membranes by cytoplasmic phospholipases A2 (PLA2). Free AA can be metabolized to PGE2 through the cyclooxygenase (COX) pathway. In this pathway, the key step is the enzymatic conversion of AA to the intermediate prostaglandin G2 (PGG2), which is then reduced to the intermediate PGH2 by the peroxidase activity of COX. PGH2 is sequentially metabolized to PGE2 by specific PGE synthases (cytosolic PGE synthase (cPGES), microsomal PGE synthase-1 (mPGES1), and mPGES2). PGE2 exerts its effects through ligation with four G-protein-coupled receptors (GPCRs), EP1–EP4. Each E-type prostanoid (EP) receptor couples to distinct signaling pathways. This figure was created using Servier Medical Art templates, which are licensed under a Creative Commons Attribution 3.0 Unported License; https://smart.servier.com.
